Ligand: UR-PG146
Type: synthetic organic

Targets:
- H1 receptor [HRH1] (agonist, full agonist; pKi 4.4; human; PMID 16394198)
- H2 receptor [HRH2] (agonist, full agonist; pKi 6.0; human; PMID 16394198)